MNXR175026: xenobiotic-transporting ATPase

Reaction: H(+) (MNXM1) [side 1] + ADP (MNXM40333) [side 1] + prejadomycin (MNXM6392) [side 2] + phosphate (MNXM9) [side 1] = ATP (MNXM3) [side 1] + prejadomycin (MNXM6392) [side 1] + H2O (WATER) [side 1]
Mass and charge balanced. Transport between compartments.
EC numbers: 3.6.3.44 (Transferred entry: 7.6.2.2)

The same reaction in each source database:
- ModelSEED rxn18723 (xenobiotic-transporting ATPase; 3.6.3.44-RXN.ce.metaexp.CPD-12950_CPD-12950; ATP phosphohydrolase (steroid-exporting); ATP phosphohydrolase (xenobiotic-exporting); MDR protein; P-glycoprotein; PDR protein; multidrug-resistance protein; pleiotropic-drug-resistance protein; steroid-transporting ATPase): H2O [inside] + ATP [inside] + 2,3-Dehydro-UWM6 [inside] = ADP [inside] + Phosphate [inside] + H+ [inside] + 2,3-Dehydro-UWM6 [outside]
